# PP2Ca_R1A_Bd
Type: complex
Organism: Homo sapiens
Identifier: SIGNOR-C134
Members: PPP2R1A, PPP2CA, PPP2R5D

Curated causal relations that act on it:
1. PPP2CA (Serine/threonine-protein phosphatase 2A catalytic subunit alpha isoform) is a component of PP2Ca_R1A_Bd (complex).
  Evidence (PMID 23454242; Homo sapiens): [PP2A] ... is multifarious as it is composed of catalytic, scaffold and regulatory subunits. The catalytic and scaffold subunits have two isoforms and the regulatory subunit has four different families containing different isoforms. The regulatory subunit is the most diverse with temporal and spatial specificity.
2. PPP2R1A (Serine/threonine-protein phosphatase 2A 65 kDa regulatory subunit A alpha isoform) is a component of PP2Ca_R1A_Bd (complex).
  Evidence (PMID 23454242; Homo sapiens): [PP2A] ... is multifarious as it is composed of catalytic, scaffold and regulatory subunits. The catalytic and scaffold subunits have two isoforms and the regulatory subunit has four different families containing different isoforms. The regulatory subunit is the most diverse with temporal and spatial specificity.
3. PPP2R5D (Serine/threonine-protein phosphatase 2A 56 kDa regulatory subunit delta isoform) is a component of PP2Ca_R1A_Bd (complex).
  Evidence (PMID 23454242; Homo sapiens): [PP2A] ... is multifarious as it is composed of catalytic, scaffold and regulatory subunits. The catalytic and scaffold subunits have two isoforms and the regulatory subunit has four different families containing different isoforms. The regulatory subunit is the most diverse with temporal and spatial specificity.